Nisoldipine
Rattus norvegicus, Comparative Toxicogenomics Database, MeSH D015737

Effects on cell and tissue processes:
- Nisoldipine results in decreased cell population proliferation, in Aorta, Connective Tissue, Fibroblasts, Cells, Cultured (PMID 7541285)
- Nisoldipine affects glomerular filtration, in Kidney Glomerulus (PMID 8761905)
- Nisoldipine inhibits the reaction [Norepinephrine results in decreased glomerular filtration], in Kidney (PMID 3968640)
- Nisoldipine results in increased glomerular filtration, in Kidney (PMID 2441189)
- Nisoldipine results in decreased glycolytic process, in Heart (PMID 2410680)
- Nisoldipine results in decreased membrane lipid catabolic process, in Brain (PMID 9703206)
- Nisoldipine results in decreased membrane lipid catabolic process, in Heart (PMID 8135864)
- Nisoldipine results in increased negative regulation of cell population proliferation, in Kidney, Epithelial Cells, Cell Line (PMID 32522578)
- Nisoldipine results in decreased regulation of blood pressure, in Blood Vessels (PMID 3471895)
- Nisoldipine affects renal sodium excretion, in Urine (PMID 8761905)
- Nisoldipine results in increased renal sodium excretion, in Urine (PMID 2441191, 3471895)
- Nisoldipine affects response to xenobiotic stimulus, in Microsomes, Liver (PMID 39643151)
- [Nisoldipine affects response to xenobiotic stimulus] which affects the metabolism of Rivaroxaban, in Microsomes, Liver (PMID 39643151)
- Nisoldipine affects the reaction [Norepinephrine results in increased vasoconstriction], in Kidney (PMID 3968640)
- Nisoldipine inhibits the reaction [Methoxamine results in increased vasoconstriction], in Blood Vessels (PMID 6193354)
- Nisoldipine results in increased vasodilation, in Blood Vessels (PMID 3471895)
